2-chloro-5-hydroxyphenylglycine
organism not stated, Comparative Toxicogenomics Database, MeSH C107349

Interactions in context:
- 2-chloro-5-hydroxyphenylglycine binds to and results in increased activity of GRM5 protein (PMID 10854901)
